Organism: Caldanaerobacter subterraneus subsp. tengcongensis (strain DSM 15242 / JCM 11007 / NBRC 100824 / MB4) (Thermoanaerobacter tengcongensis)

Sub-pathway: 5-phospho-alpha-D-ribose 1-diphosphate from D-ribose 5-phosphate (route I)
Step 1 of 1: Ribose-phosphate pyrophosphokinase, gene prs (TTE2571), UniProt Q8R753, EC 2.7.6.1
  D-ribose 5-phosphate + ATP = 5-phospho-alpha-D-ribose 1-diphosphate + AMP + H(+) [RHEA:15609]
  Cofactors: Mg(2+)
  Location: Cytoplasm
  Evidence for the pathway: by sequence model

Pathway: 5-phospho-alpha-D-ribose 1-diphosphate biosynthesis (metabolic intermediate biosynthesis) in Caldanaerobacter subterraneus subsp. tengcongensis (strain DSM 15242 / JCM 11007 / NBRC 100824 / MB4) (Thermoanaerobacter tengcongensis).
